EC 1.1.3.4: glucose oxidase (BRENDA) (part 8 of 13)

Variants (continued):
- in situ RAFT polymerization of four different monomers including acrylic acid (AA), methyl acrylate (MA), poly (ethylene glycol) acrylate (PEG-A) and tert-butyl acrylate (TBA) are polymerized directly on the surface of enzyme GOx to afford GOx-poly (PEG-A)(GOx-PPEG-A), GOx-poly(MA)(GOx-PMA), GOx-poly(AA)(GOx-PAA), and GOx-poly(TBA)(GOx-PTBA) conjugates, respectively. PAA and PPEG-A represent the hydrophilic polymers, while PMA and PTBA stand for the hydrophobic ones. Higher bioactivity is obtained for GOx modified with hydrophilic polymers compared with that modified with hydrophobic ones. All the tested polymers can enhance the stability of the GOx, while the hydrophobic GOx-polymers conjugates exhibit much better stability than the hydrophilic ones. Method overview; Aspergillus niger [Xu 2017]
- laccase and glucose oxidase in poly(ethyleneimine) microcapsules for immobilization in paper, activity, conformation and thermal stability, overview. The KM for GOx does not change after microencapsulation. Microencapsulation improves the thermal stability of GOx at temperatures up to 60°C due to stabilization of its active conformation but reduces the thermal stability of laccase because of the increased coordination between PEI and copper atoms in the enzyme's active site; Aspergillus niger [Zhang 2011]
- macroporous silica foam is used as a nanoreactor to co-confine glucose oxidase and horseradish peroxidase with enzymatic cascade reactions, which act in tandem inside nanoreactors, for oxidation of glucose and 3,3',5,5'-tetramethylbenzidine, the catalytic activity of the co-confined enzymes is reduced, but stabilities of co-confined enzymes in denaturing agents, such as guanidinium chloride (GdmCl) and urea, are higher than those of free enzymes in solution compared to that of free enzymes in solution at room temperature. Adsorption amounts of glucose oxidase and horseradish peroxidase into macropores under different conditions, overview; Aspergillus niger [Cao 2012]
- modulation of calibration parameters of biosensors, in which glucose oxidase is used for biorecognition, in the presence of different chlorides by following the transient phase dynamics ofoxygen concentration with an oxygen optrode, mechanism, overview. the maximum calculated signal change was amplifiedfor about 20% in the presence of sodium and magnesium chlorides. The value of the kinetic parameter decreases along with the addition of salts and increases only at sodium chloride concentrations over 0.5 mM, MgCl2 causes a 1.3fold essential increase of the maximum signal change parameter A in a salt concentration, ranging from 0.1 to 0.4 M. AlCl3 inhibits the enzyme at 5 mM, and at higher salt concentrations over 0.1 M, the catalytic activity is completely inhibited; Aspergillus niger [Kagan 2013]
- mutant glucose oxidase (B11-GOx) is obtained from directed protein evolution and wild-type enzyme. Higher glucose oxidation currents are obtained from B11-GOx both in solution and polymer electrodes compared to wild type enzyme. Improved electrocatalytic activity towards electrochemical oxidation of glucose from the mutant enzyme. The enzyme electrode with the mutant enzyme B11-GOx shows a faster electron transfer indicating a better electronic interaction with the polymer mediator; Aspergillus niger [Yu 2011]
- preparation of surface variants that contain artificial polymer poylethylene glycol. All surface modifications of glucose oxidase beyond that of the wild-type enzyme give rise to altered behavior for hydrogen transfer in the active site such that the kinetic isotope effect becomes more temperature-dependent upon perturbation; Aspergillus niger [Seymour 2002]
- the enzyme adopts a stable secondary conformation with some degree of freedom at active sites under acidic-neutral pH values, when either free in solution or immobilized on Nafion. Immobilization on Nafion actually increases the amount of active enzyme (Vmax) and affinity for glucose (inversely proportional to Km) at pH 6.0; Aspergillus niger [Mecheri 2015]
- the removal of aromatic or bulky residues at positions 73, 418 or 430 result in decreases in the maximum rates of glucose oxidation to less than 1/90; Penicillium amagasakiense [Witt 2000]
- usage of a strategy that combined random and rational approaches to isolate uncharacterized mutations of Aspergillus niger glucose oxidase with improved properties. GOX library construction in Saccharomyces cerevisiae and random mutagenesis and screening for mutants with improved thermal stability; Aspergillus niger [Marin-Navarro 2015]
- A173T/A332S (increased electron transfer (1.2fold)); Aspergillus niger [Mano 2019]
- A173T/F414L (increased electron transfer (1.2fold), 70% decrease in O2 sensitivity); Aspergillus niger [Mano 2019]
- A173V/A332S/F414I/V560T (increased electron transfer (6.4fold), decrease in O2 sensitivity); Aspergillus niger [Mano 2019]
- A332S/V560T (increased electron transfer (1.2fold), 70% decrease in O2 sensitivity); Aspergillus niger [Mano 2019]
- A449C (site-directed mutagenesis, the mutation results in almost completely diminished activity compared to the wild-type enzyme); Aspergillus niger [Holland 2011]
- E84C (site-directed mutagenesis, the mutation does not affect enzyme activity. Attachment of gold nanoparticles to the purified proteins leads to an immediate and dramatic decrease in activity); Aspergillus niger [Holland 2011]
- F414Y (increased electron transfer); Aspergillus niger [Mano 2019]
- F418A (12.6fold increase in apparent Km value); Penicillium amagasakiense [Witt 2000]
- G423D (site-directed mutagenesis, the mutant shows no activity compared to the wild-type enzyme); Penicillium amagasakiense [Suraniti 2013]
- G423D (site-directed mutagenesis, the mutants containing the mutation G423D leads to quadruple mutants that are not able to reconstitute. The mutant enzymes displays a dramatic decrease in activity compared to thré wild-type enzyme); Penicillium amagasakiense [Suraniti 2013]
- H172K (site-directed mutagenesis, mutant H172K shows increased thermosensitivity compared to the wild-type enzyme); Aspergillus niger [Marin-Navarro 2015]
- H172K/H220D (site-directed mutagenesis, mutant H172K/H220D does not show significant differences in thermal stability but about 70% increased initial activity compared to the wild-type enzyme); Aspergillus niger [Marin-Navarro 2015]
- H220D (site-directed mutagenesis, mutant H220D shows increased thermosensitivity and reduced activity compared to the wild-type enzyme); Aspergillus niger [Marin-Navarro 2015]
- H447C (site-directed mutagenesis, the mutation does not affect enzyme activity. Attachment of gold nanoparticles to the purified proteins leads to an immediate and dramatic decrease in activity); Aspergillus niger [Holland 2011]
- H447K (site-directed mutagenesis, introduction of two symmetrical, intermolecular salt bridges at the dimer interface, between K447 and D70); Aspergillus niger [Marin-Navarro 2015]
- H447K (site-directed mutagenesis, the shows similar initial activity but higher thermal sensitivity compared to the wild-type enzyme); Aspergillus niger [Marin-Navarro 2015]
- H520A (the enzyme variant is almost completely inactive); Penicillium amagasakiense [Witt 2000]
- H520V (the enzyme variant is almost completely inactive); Penicillium amagasakiense [Witt 2000]
- H563A (the enzyme variant is completely inactive); Penicillium amagasakiense [Witt 2000]
- H563V (the enzyme variant is completely inactive); Penicillium amagasakiense [Witt 2000]
- I94V/T30S (increased O2 sensitivity, increased electron transfer (1.9fold)); Aspergillus niger [Mano 2019]
- K19E (site-directed mutagenesis); Penicillium amagasakiense [Suraniti 2013]
- K23E (site-directed mutagenesis); Penicillium amagasakiense [Suraniti 2013]
- K260E. (site-directed mutagenesis); Penicillium amagasakiense [Suraniti 2013]
- K424E (increased electron transfer (2.4fold), 20% decrease in O2 sensitivity); Penicillium amagasakiense [Mano 2019]
- K424E (site-directed mutagenesis, the single mutation results in a significant increase in the current density which becomes 2.4 fold higher than the current obtained for the wild-type); Penicillium amagasakiense [Suraniti 2013]
- K424I (site-directed mutagenesis, the mutation does not significantly affect the enzyme activity); Penicillium amagasakiense [Suraniti 2013]
- K48/50E (site-directed mutagenesis); Penicillium amagasakiense [Suraniti 2013]
- L500D (site-directed mutagenesis, inactive mutant); Aspergillus niger [Marin-Navarro 2015]
- L569E (site-directed mutagenesis, the mutant shows about 50% increased initial activity compared to the wild-type enzyme); Aspergillus niger [Marin-Navarro 2015]
- L569E (site-directed mutagenesis, the thermal stability of the mutant is similar to the wild-type enzyme, but the initial activity is increased compared to the wild-type enzyme); Aspergillus niger [Marin-Navarro 2015]
- N2Y/K13E/T30V/I94V/K152R (site-directed mutagenesis of mutant M12, pH optimum and sugar specificity of M12 mutant of GOx is similar to the wild-type enzyme, while thermostability is slightly decreased. Mutant M12 GOx expressed in Pichia pastoris shows three times higher activity compared to wild-type GOx towards redox mediators like N,N-dimethyl-nitroso-aniline used for glucose strips manufacturing. Mutant M12 GOx remains very specific for glucose but has higher activity for galactose compared to wild-type GOx); Aspergillus niger [Kovacevic 2014]
- Q124R/L569E (site-directed mutagenesis, the mutation has no significant effect on stability but causes a twofold increase of the enzyme's specific activity); Aspergillus niger [Marin-Navarro 2015]
- Q184E (site-directed mutagenesis); Penicillium amagasakiense [Suraniti 2013]
- Q345K (site-directed mutagenesis, introduction of the mutation to create a salt bridge with D177); Aspergillus niger [Marin-Navarro 2015]
- Q345K (site-directed mutagenesis, the mutant shows highly reduced thermal stability and about 50% increased initial activity compared to the wild-type enzyme); Aspergillus niger [Marin-Navarro 2015]
- Q469K (site-directed mutagenesis, the mutant shows reduced activity compared to the wild-type enzyme); Aspergillus niger [Marin-Navarro 2015]
- Q469K/L500D (site-directed mutagenesis, the mutant shows strongly reduced activity compared to the wild-type enzyme); Aspergillus niger [Marin-Navarro 2015]
- Q469K/L500D (site-directed mutagenesis, the thermal stability of the mutant is similar to the wild-type enzyme, but the initial activity is reduced compared to the wild-type enzyme); Aspergillus niger [Marin-Navarro 2015]
- Q75E (site-directed mutagenesis); Penicillium amagasakiense [Suraniti 2013]
- Q90R (site-directed mutagenesis, the mutant shows increased sensitivity to thermal denaturation, with R1 and R2 values 60% and 80% lower than wild-type enzyme respectively); Aspergillus niger [Marin-Navarro 2015]
- Q90R/Y509E (site-directed mutagenesis, the mutation does not cause a significant change in the thermal stability of the enzyme, but causes increased enzyme activity compared to the wild-type enzyme); Aspergillus niger [Marin-Navarro 2015]
- Q90R/Y509E (site-directed mutagenesis, the mutation introduces a new salt bridge near the interphase of the dimeric protein structure, the mutation does not cause a significant change in the thermal stability of the enzyme, but causes increased enzyme activity compared to the wild-type enzyme); Aspergillus niger [Marin-Navarro 2015]
- Q90R/Y509E/T554M (the triple mutant is a glucose oxidase with high stability); Aspergillus niger [Marin-Navarro 2015]
- R516K (the mutant enzyme whose side chain forms only one hydrogen bond with the 3-OH group of beta-D-glucose, exhibits an 80fold higher apparent Km (513 mM) but a Vmax only 70% lower than the wild type); Penicillium amagasakiense [Witt 2000]
- R516Q (the complete elimination of a hydrogen-bond interaction between residue 516 and the 3-OH group of beta-D-glucose through the substitution R516Q effects a 120fold increase in the apparent Km for glucose (to 733 mM) and a decrease in the Vmax to 1/30); Penicillium amagasakiense [Witt 2000]
- S114A/F355L (increased electron transfer, 88% decrease in O2 sensitivity); Penicillium amagasakiense [Mano 2019]
- S307C (site-directed mutagenesis, the mutation does not affect enzyme activity. Attachment of gold nanoparticles to the purified proteins leads to an immediate and dramatic decrease in activity); Aspergillus niger [Holland 2011]
- T110A (the mutant enzyme displays 12.3fold reduced O2 consumption); Aspergillus niger [Mano 2019]
- T110S (increased electron transfer); Aspergillus niger [Mano 2019]
- T110S/T34V (increased electron transfer); Aspergillus niger [Mano 2019]
- T110S/V20Y (increased O2 sensitivity); Aspergillus niger [Mano 2019]
- T30S/I94V (site-directed mutagenesis, a thermoresistant mutant); Aspergillus niger [Marin-Navarro 2015]
- T30S/I94V (site-directed mutagenesis, the mutant shows reduced activity compared to the wild-type enzyme); Aspergillus niger [Marin-Navarro 2015]
- T30V/I94V/A162T (2.9fold increase in kcat/Km, decrease in t1/2(60°C) by 1.5°C); Aspergillus niger [Petrovic 2017]
- T30V/I94V/A162T/R537K/M556V (4.0fol2.6fold increase in kcat/Km, increase in t1/2(60°C) by 5.25°C); Aspergillus niger [Petrovic 2017]
- T554M (random mutagenesis, the mutation generates a sulfur-pi interaction, the mutant shows 60% reduced activity and 40% increased thermal stability compared to the wild-type enzyme); Aspergillus niger [Marin-Navarro 2015]
- T56V/T132S (mutant enzyme displays better catalytic properties than the native enzyme); Aspergillus niger [Mano 2019]
- T56V/T132S (site-directed mutagenesis, the mutant shows improved catalytic efficiency. The protein has three native cysteines, of which two are involved in a disulfide bond and the third is a free cysteine, Cys 521); Aspergillus niger [Holland 2011]
- T56V/T132S/C521S (site-directed mutagenesis, the mutant shows improved catalytic efficiency, mutation C521S does not alter enzyme activity, but the attachment of AuNPs to the native free thiol is prevented); Aspergillus niger [Holland 2011]
- V20Y (increased electron transfer); Aspergillus niger [Mano 2019]
- V464A/K424E (2.4fold increase in electron transfer, 95% decrease in O2 sensitivity); Penicillium amagasakiense [Mano 2019]
- V564S (1.1fold increase in electron transfer, 88% decrease in O2 sensitivity); Penicillium amagasakiense [Mano 2019]
- Y169C/A211C compared with wild-type enzyme, the half-life of the mutant, at 40 °C increases approximately 48fold. The kcat and catalytic efficiency are enhanced 0.7fold and 1.6fold, respectively; Cladosporium neopsychrotolerans [Ge 2020]
- Y435C (site-directed mutagenesis, the mutation does not affect enzyme activity. Attachment of gold nanoparticles to the purified proteins leads to an immediate and dramatic decrease in activity); Aspergillus niger [Holland 2011]
- Y509E (site-directed mutagenesis, the mutation does not cause a significant change in the thermal stability of the enzyme, but causes increased enzyme activity compared to the wild-type enzyme); Aspergillus niger [Marin-Navarro 2015]

Subunits:
- AldO shares the same folding topology of the members of the vanillyl-alcohol oxidase family of flavoenzymes, three-dimensional structure analysis, overview; Streptomyces coelicolor [Forneris 2008]
- a stable secondary conformation with some degree of freedom at the active sites is essential for the bioelectrocatalytic activity of GOx; Aspergillus niger [Mecheri 2015]
- the monomers of GOx-pa contain 587 amino acids each, and one prosthetic group, flavin adenine dinucleotide (FAD). Dimer interface analysis; Penicillium amagasakiense [Todde 2014]
- x * 136000 deglycosylated recombinant enzyme, SDS-PAGE; Aspergillus niger [Seymour 2002]
- x * 146000, deglycosylated recombinant enzyme with PEG-350 reagent, SDS-PAGE; Aspergillus niger [Seymour 2002]
- x * 155000, wild-type enzyme, SDS-PAGE; Aspergillus niger [Seymour 2002]
- x * 180000, SDS-PAGE; Aspergillus tubingensis [Kriaa 2020b]
- x * 182200, PEGylated enzyme, SDS-PAGE; Aspergillus niger [Ritter 2013]
- x * 211000, deglycosylated recombinant enzyme with PEG-5000 reagent, SDS-PAGE; Aspergillus niger [Seymour 2002]
- x * 320000, recombinant enzyme expressed in yeast, SDS-PAGE; Aspergillus niger [Seymour 2002]
- x * 67000, SDS-PAGE; Helicoverpa armigera [Tang 2012]
- x * 69000, SDS-PAGE; Aspergillus niger [Belyad 2018]
- x * 75000, SDS-PAGE; Aspergillus niger [Hatzinikolaou 1996]
- x * 80000, SDS-PAGE, recombinant enzyme; Aspergillus niger [Khadivi Derakshan 2017]
- x * 87100, SDS-PAGE; Aspergillus niger [Takegawa 1989]
- x * 91000, SDS-PAGE; Goffeauzyma gastrica [Yuivar 2017]
- dimer; Aspergillus niger, Penicillium janthinellum, Penicillium amagasakiense [Eriksson 1987, Bright 1975, Abalikhina 1971, Gouda 2003, Gau 2018]
- dimer (2 * 60000, SDS-PAGE); Penicillium amagasakiense [Witt 2000]
- dimer (2 * 60000, SDS-PAGE, recombinant enzyme); Penicillium amagasakiense [Witt 1998]
- dimer (2 * 60000, aglyco-GOD, SDS-PAGE); Penicillium amagasakiense [Kim 1991]
- dimer (2 * 62000, SDS-PAGE); Talaromyces variabilis [Garzillo 1995]
- dimer (2 * 70000, SDS-PAGE); Penicillium sp. [Simpson 2007]
- dimer (2 * 70000, glyco-GOD, SDS-PAGE); Penicillium amagasakiense [Kim 1991]
- dimer (2 * 72000, SDS-PAGE); Penicillium chrysogenum [Eriksson 1987]
- dimer (2 * 77700, SDS-PAGE, confirmed by electron-microscopic examinations); Talaromyces pinophilus [Rando 1997]
- dimer (2 * 79000, SDS-PAGE); Aspergillus niger [Tsuge 1975]
- dimer (2 * 80000, PAGE under dissociating conditions, glycosylated enzyme); Aspergillus niger [Kalisz 1991]
- dimer (2 * 80000, identical, SDS-PAGE); Phanerodontia chrysosporium [Kelley 1988]
- dimer (2 * 82000, recombinant enzyme, SDS-PAGE); Talaromyces variabilis [Crognale 2006]
- dimer (2 * 86400, native enzyme, SDS-PAGE); Aspergillus niger [Ritter 2013]
- dimer (each unit in the dimer is composed of two polypeptide chains connected by a disulfide bond); Penicillium amagasakiense [Bright 1975]
- dimer (for both native and deglycosylated GOD at pH 6 and 10 only the dimeric configuration is observed); Aspergillus niger [Akhtar 2003]
- dimer (homodimer); Penicillium expansum [Kim 2005]
- homodimer; Aspergillus niger [Sedlak 2019]
- homodimer (2 * 100000-140000, recombinant glycosylated Aga2-GOx fusion protein, SDS-PAGE, 2 * 74500, about, recombinant Aga2-GOx fusion protein, sequence calculation, 2 * 65000, about, native GOx, sequence calculation); Aspergillus niger [Blazic 2013]
- homodimer (2 * 66700, alpha/beta-fold, SDS-PAGE); Penicillium amagasakiense [Todde 2014]
- homodimer (2 * 72000, recombinant enzyme, SDS-PAGE); Penicillium amagasakiense [Courjean 2011]
- homodimer (2 * 75000, recombinant enzyme, SDS-PAGE); Aspergillus niger [Meng 2014]
- homodimer (2 * 77000, native enzyme, SDS-PAGE); Aspergillus niger [Courjean 2011]
- homodimer (2 * 80000); Aspergillus niger [Wong 2008]
- homodimer (2 * 80000, SDS-PAGE); Aspergillus niger [Sattari 2013]
- homodimer (2 * 80000, about, SDS-PAGE); Aspergillus niger, Penicillium chrysogenum [Zia 2013]
- homodimer (2 * 85000, recombinant enzyme, SDS-PAGE); Aspergillus niger [Kovacevic 2014]
- homodimer (each monomer contains two domains, one consists of a five-stranded beta-sheet sandwiched between a three-stranded beta-sheet and three alpha-helices, and the other is composed by a large six-stranded antiparallel beta-sheet supported by six alpha-helices. The two units of the dimer are connected through hydrophobic and hydrophilic contacts, the latter including salt bridges and hydrogen bonds); Aspergillus niger [Marin-Navarro 2015]
- homodimer 2 * 66700, SDS-PAGE and crystal structure analysis; Penicillium amagasakiense [Janati-Fard 2016]
- monomer (1 * 160000, SDS-PAGE); Aspergillus niger [Jithendar 2015, Jagathy 2017]
- monomer (1 * 45100); Streptomyces coelicolor [van Bloois 2009]
- More enzyme structure and structure-activity relationship analysis and molecular dynamic simulations, detailed overview. The three-dimensional structure of the glucose oxidase is stabilized by FAD, which can act as a redox carrier in catalysis; Penicillium amagasakiense [Janati-Fard 2016]
- oligomer (dimer or trimer, secondary structure); Penicillium adametzii [Eryomin 2006]
- tetramer (4 * 45000, 2 polypeptide chains linked by disulfide bond, sedimentation equilibrium centrifugation, treatment with guanidine-HCl and 2-mercaptoethanol); Penicillium amagasakiense [Yoshimura 1971]
- tetramer (4 * 70000, SDS-PAGE); Pleurotus ostreatus [Shin 1993]
- x * 120000, SDS-PAGE, wild-type and mutant enzyme Y169C/A211C; Cladosporium neopsychrotolerans [Ge 2020]

References:
[Kelley 1988] Kelley, R.L.; Reddy, C.A. Glucose oxidase of Phanerochaete chrysosporium (1988), Methods Enzymol., 161, 307-316.
[Takegawa 1989] Takegawa, K.; Fujiwara, K.; Iwahara, S.; Yamamoto, K.; Tochikura, T. Effect of deglycosylation of N-linked sugar chains on glucose oxidase from Aspergillus niger (1989), Biochem. Cell Biol., 67, 460-464.
[Eriksson 1987] Eriksson, K.O.; Kourteva, I.; Yao, K.; Liao, J.L.; Kilar, F.; Hjerten, S. Application of high-performance chromatographic and electrophoretic methods to the purification and characterization of glucose oxidase and catalase from Penicillium chrysogenum (1987), J. Chromatogr., 397, 239-249.
[Tsuge 1975] Tsuge, H.; Natsuaki, O.; Ohashi, K. Purification, properties, and molecular features of glucose oxidase from Aspergillus niger (1975), J. Biochem., 78, 835-843.
[Bright 1975] Bright, H.J.; Porter, D.J.T. Flavoprotein oxidases (1975), The Enzymes, 3rd Ed. (Boyer, P. D. , ed. ), 12, 421-505.
[Yoshimura 1971] Yoshimura, T.; Isemura, T. Subunit structure of glucose oxidase from Penicillium amagasakiense (1971), J. Biochem., 69, 839-846.
[Abalikhina 1971] Abalikhina, T.A.; Morozkin, A.D.; Bogdanov, V.P.; Kaverznera, E.D Composition and structure of glucose oxidase from Penicillium vitale (1971), Biokhimiya, 36, 191-198.
[Kim 1991] Kim, J.M.; Schmid, R.D. Comparison of Penicillium amagasakiense glucose oxidase purified as glyco- and aglyco-proteins (1991), FEMS Microbiol. Lett., 78, 221-226.
[Shin 1993] Shin, K.S.; Youn, H.D.; Han, Y.H.; Kang, S.O.; Hah, Y.C. Purification and characterization of D-glucose oxidase from white-rot fungus Pleurotus ostreatus (1993), Eur. J. Biochem., 215, 747-752.
[Garzillo 1995] Garzillo, A.M.V.; Di Paolo, S.; Fenice, M.; Petruccioli, M.; Buonocore, V.; Federici, F. Production, purification and characterization of glucose oxidase from Penicillium variabile P16 (1995), Biotechnol. Appl. Biochem., 22, 169-178.
[Hatzinikolaou 1996] Hatzinikolaou, D.G.; Hansen, O.C.; Macris, B.J.; Tingey, A.; Kekos, D.; Goodenough, P.; Stougaard, P. A new glucose oxidase from Aspergillus niger: characterization and regulation studies of enzyme and gene (1996), Appl. Microbiol. Biotechnol., 46, 371-381.
[Rando 1997] Rando, D.; Kohring, G.W.; Giffhorn, F. Production, purification and characterization of glucose oxidase from a newly isolated strain of Penicillium pinophilum (1997), Appl. Microbiol. Biotechnol., 48, 34-40.
[Witt 1998] Witt, S.; Singh, M.; Kalisz, H.M. Structural and kinetic properties of nonglycosylated recombinant Penicillium amagasakiense glucose oxidase expressed in Escherichia coli (1998), Appl. Environ. Microbiol., 64, 1405-1411.
[Akhtar 2003] Akhtar, M.S.; Bhakuni, V. Alkaline treatment has contrasting effects on the structure of deglycosylated and glycosylated forms of glucose oxidase (2003), Arch. Biochem. Biophys., 413, 221-228.
[Seymour 2002] Seymour, S.L.; Klinman, J.P. Comparison of rates and kinetic isotope effects using PEG-modified variants and glycoforms of glucose oxidase: the relationship of modification of the protein envelope to C-H activation and tunneling (2002), Biochemistry, 41, 8747-8758.
[Gouda 2003] Gouda, M.D.; Singh, S.A.; Rao, A.G.; Thakur, M.S.; Karanth, N.G. Thermal inactivation of glucose oxidase. Mechanism and stabilization using additives (2003), J. Biol. Chem., 278, 24324-24333.
[Eryomin 2006] Eryomin, A.N.; Makarenko, M.V.; Zhukovskaya, L.A.; Mikhailova, R.V. Isolation and characterization of extracellular glucose oxidase from Penicillium adametzii LF F-2044.1 (2006), Appl. Biochem. Microbiol., 42, 304-311.
[Crognale 2006] Crognale, S.; Pulci, V.; Brozzoli, V.; Petruccioli, M.; Federici, F. Expression of Penicillium variabile P16 glucose oxidase gene in Pichia pastoris and characterization of the recombinant enzyme (2006), Enzyme Microb. Technol., 39, 1230-1235.
[Kim 2005] Kim, H.; Kimura, S.; Ohno, N.; Okadome, M.; Takahashi, H.; Amachi, S.; Shinoyama, H.; Fujii, T. Purification of glucose oxidase and catalase produced by the apple blue mold, Penicillium expansum O-385-10, and their characteristics including the browning of apple fruit (2005), Jpn. J. Food Microbiol., 22, 10-16.
[Simpson 2007] Simpson, C.; Jordaan, J.; Gardiner, N.S.; Whiteley, C. Isolation, purification and characterization of a novel glucose oxidase from Penicillium sp. CBS 120262 optimally active at neutral pH (2007), Protein Expr. Purif., 51, 260-266.
[Wong 2008] Wong, C.M.; Wong, K.H.; Chen, X.D. Glucose oxidase: natural occurrence, function, properties and industrial applications (2008), Appl. Microbiol. Biotechnol., 78, 927-938.
[van Bloois 2009] van Bloois, E.; Winter, R.T.; Janssen, D.B.; Fraaije, M.W. Export of functional Streptomyces coelicolor alditol oxidase to the periplasm or cell surface of Escherichia coli and its application in whole-cell biocatalysis (2009), Appl. Microbiol. Biotechnol., 83, 679-687.
[Forneris 2008] Forneris, F.; Heuts, D.; Delvecchio, M.; Rovida, S.; Fraaije, M.; Mattevi, A. Structural analysis of the catalytic mechanism and stereoselectivity in Streptomyces coelicolor alditol oxidase (2008), Biochemistry, 47, 978-985.
[Courjean 2011] Courjean, O.; Mano, N. Recombinant glucose oxidase from Penicillium amagasakiense for efficient bioelectrochemical applications in physiological conditions (2011), J. Biotechnol., 151, 122-129.
[Cao 2012] Cao, X.; Li, Y.; Zhang, Z.; Yu, J.; Qian, J.; Liu, S. Catalytic activity and stability of glucose oxidase/horseradish peroxidase co-confined in macroporous silica foam (2012), Analyst, 137, 5785-5791.
[Tang 2012] Tang, Q.; Hu, Y.; Kang, L.; Wang, C.Z. Characterization of glucose-induced glucose oxidase gene and protein expression in Helicoverpa armigera larvae (2012), Arch. Insect Biochem. Physiol., 79, 104-119.
[Ritter 2013] Ritter, D.W.; Roberts, J.R.; McShane, M.J. Glycosylation site-targeted PEGylation of glucose oxidase retains native enzymatic activity (2013), Enzyme Microb. Technol., 52, 279-285.
[Kagan 2013] Kagan, M.; Kivirand, K.; Rinken, T. Modulation of enzyme catalytic properties and biosensor calibration parameters with chlorides: Studies with glucose oxidase (2013), Enzyme Microb. Technol., 53, 278-282.
[Holland 2011] Holland, J.T.; Lau, C.; Brozik, S.; Atanassov, P.; Banta, S. Engineering of glucose oxidase for direct electron transfer via site-specific gold nanoparticle conjugation (2011), J. Am. Chem. Soc., 133, 19262-19265.
[Zhang 2011] Zhang, Y.; Rochefort, D. Activity, conformation and thermal stability of laccase and glucose oxidase in poly(ethyleneimine) microcapsules for immobilization in paper (2011), Process Biochem., 46, 993-1000.
[Witt 2000] Witt, S.; Wohlfahrt, G.; Schomburg, D.; Hecht, H.-J.; Kalisz, H.M. Conserved arginine-516 of Penicillium amagasakiense glucose oxidase is essential for the efficient binding of beta-D-glucose (2000), Biochem. J., 347, 553-559.
[Kalisz 1991] Kalisz, H.M.; Hecht, H.J.; Schomburg, D.; Schmid, R.D. Effects of carbohydrate depletion on the structure, stability and activity of glucose oxidase from Aspergillus niger (1991), Biochim. Biophys. Acta, 1080, 138-142.
[Mecheri 2015] Mecheri, B.; De Porcellinis, D.; Campana, P.T.; Rainer, A.; Trombetta, M.; Marletta, A.; Oliveira, O.N.; Licoccia, S. Tuning structural changes in glucose oxidase for enzyme fuel cell applications (2015), ACS Appl. Mater. Interfaces, 7, 28311-28318 .
[Zia 2013] Zia, M.; Riaz, A.; Rasul, S.; Abbas, R. Evaluation of antimicrobial activity of glucose oxidase from Aspergillus niger EBL-A and Penicillium notatum (2013), Braz. Arch. Biol. Technol., 56, 956-961 .
[Suraniti 2013] Suraniti, E.; Courjean, O.; Gounel, S.; Tremey, E.; Mano, N. Uncovering and redesigning a key amino acid of glucose oxidase for improved biotechnological applications (2013), Electroanalysis, 25, 606-611 .
[Janati-Fard 2016] Janati-Fard, F.; Housaindokht, M.; Monhemi, H. Investigation of structural stability and enzymatic activity of glucose oxidase and its subunits (2016), J. Mol. Catal. B, 134, 16-24 .
[Xu 2017] Xu, G.; Xu, Y.; Li, A.; Chen, T.; Liu, J. Enzymatic bioactivity investigation of glucose oxidase modified with hydrophilic or hydrophobic polymers via in situ RAFT polymerization (2017), J. Polym. Sci. A, 55, 1289-1293 .
[Meng 2014] Meng, Y.; Zhao, M.; Yang, M.; Zhang, Q.; Hao, J.; Meng, Y. Production and characterization of recombinant glucose oxidase from Aspergillus niger expressed in Pichia pastoris (2014), Lett. Appl. Microbiol., 58, 393-400 .
[Kovacevic 2014] Kovacevic, G.; Blazic, M.; Draganic, B.; Ostafe, R.; Gavrovic-Jankulovic, M.; Fischer, R.; Prodanovic, R. Cloning, heterologous expression, purification and characterization of M12 mutant of Aspergillus niger glucose oxidase in yeast Pichia pastoris KM71H (2014), Mol. Biotechnol., 56, 305-311 .
[Marin-Navarro 2015] Marin-Navarro, J.; Roupain, N.; Talens-Perales, D.; Polaina, J. Identification and structural analysis of amino acid substitutions that increase the stability and activity of Aspergillus niger glucose oxidase (2015), PLoS ONE, 10, e0144289 .
[Blazic 2013] Blazic, M.; Kovacevic, G.; Prodanovic, O.; Ostafe, R.; Gavrovic-Jankulovic, M.; Fischer, R.; Prodanovic, R. Yeast surface display for the expression, purification and characterization of wild-type and B11 mutant glucose oxidases (2013), Protein Expr. Purif., 89, 175-180 .
[Todde 2014] Todde, G.; Hovmoeller, S.; Laaksonen, A.; Mocci, F. Glucose oxidase from Penicillium amagasakiense characterization of the transition state of its denaturation from molecular dynamics simulations (2014), Proteins, 82, 2353-2363 .
[Jithendar 2015] Jithendar, T.; Sairam, K.; Verma, V. Research journal of pharmaceutical, biological and chemical sciences purification, characterization, thermostability and shelf life studies of glucose oxidase from Aspergillus niger PIL7 (2015), Res. J. Pharm. Biol. Chem. Sci., 6, 1666-1678 .
[Sattari 2013] Sattari, Z.; Pourfaizi, H.; Dehghan, G.; Amani, M.; Moosavi-Movahedi, A. Thermal inactivation and conformational lock studies on glucose oxidase (2013), Struct. Chem., 24, 1105-1110 .
[Yu 2011] Yu, E.; Prodanovic, R.; Güven, G.; Ostafe, R.; Schwaneberg, U. Electrochemical oxidation of glucose using mutant glucose oxidase from directed protein evolution for biosensor and biofuel cell applications (2011), Appl. Biochem. Biotechnol., 165, 1448-1457 .
[Yuivar 2017] Yuivar, Y.; Barahona, S.; Alcaino, J.; Cifuentes, V.; Baeza, M. Biochemical and thermodynamical characterization of glucose oxidase, invertase, and alkaline phosphatase secreted by antarctic yeasts (2017), Front. Mol. Biosci., 4, 86 .
[Petrovic 2017] Petrovic, D.; Frank, D.; Kamerlin, S.C.L.; Hoffmann, K.; Strodel, B. Shuffling active site substate populations affects catalytic activity the case of glucose oxidase (2017), ACS Catal., 7, 6188-6197 .
[Mano 2019] Mano, N. Engineering glucose oxidase for bioelectrochemical applications (2019), Bioelectrochemistry, 128, 218-240 .
[Kriaa 2020b] Kriaa, M.; Hammami, I.; Sahnoun, M.; Azebou, M.; Triki, M.; Kammoun, R. Purification, biochemical characterization and antifungal activity of a novel Aspergillus tubingensis glucose oxidase steady on broad range of pH and temperatures (2020), Bioprocess Biosyst. Eng., 38, 2155-2166 .
[Belyad 2018] Belyad, F.; Karkhanei, A.A.; Raheb, J. Expression, characterization and one step purification of heterologous glucose oxidase gene from Aspergillus niger ATCC 9029 in Pichia pastoris (2018), EuPA Open Proteom., 19, 1-5 .
[Ge 2020] Ge, J.; Jiang, X.; Liu, W.; Wang, Y.; Huang, H.; Bai, Y.; Su, X.; Yao, B.; Luo, H. Characterization, stability improvement, and bread baking applications of a novel cold-adapted glucose oxidase from Cladosporium neopsychrotolerans SL16 (2020), Food Chem., 310, 125970 .
[Gau 2018] Gau, E.; Flecken, F.; Ksiazkiewicz, A.; Pich, A. Enzymatic synthesis of temperature-responsive poly(N-vinylcaprolactam) microgels with glucose oxidase (2018), Green Chem., 20, 431-439 .
[Sedlak 2019] Sedlak, E.; Sedlakova, D.; Marek, J.; Hancar, J.; Garajova, K.; Zoldak, G. Ion-specific protein/water interface determines the Hofmeister effect on the kinetic stability of glucose oxidase (2019), J. Phys. Chem. B, 123, 7965-7973 .
[Khadivi Derakshan 2017] Khadivi Derakshan, F.; Darvishi, F.; Dezfulian, M.; Madzak, C. Expression and characterization of glucose oxidase from Aspergillus niger in Yarrowia lipolytica (2017), Mol. Biotechnol., 59, 307-314 .
[Jagathy 2017] Jagathy, K.; Kalpana, K.; Rajeshkumar, S. Production, optimization, characterization and immobilization of glucose oxidase from Aspergillus species (2017), Res. J. Pharm. Technol., 10, 1924-1928 .